MNXR104763: Tetraacyldisaccharide 4'kinase (glucosediaminyl)

Reaction: 2,3,2'3'-Tetrakis(beta-hydroxymyristoyl)-D-glucosaminyl-1,6-beta-D-glucosediaminyl 1,4'-bisphosphate + ADP = Lipid A Disaccharide (glucosediaminyl) + ATP
Not balanced or not checked.
Compounds:
- 2,3,2'3'-Tetrakis(beta-hydroxymyristoyl)-D-glucosaminyl-1,6-beta-D-glucosediaminyl 1,4'-bisphosphate (MNXM147705; biggM:lipidAn)
- ADP (MNXM40333; chebi:456216), C10H12N5O10P2, charge -3, SMILES NC1=NC=NC2=C1N=CN2[C@@H]1O[C@H](COP(=O)([O-])OP(=O)([O-])[O-])[C@@H](O)[C@H]1O
- Lipid A Disaccharide (glucosediaminyl) (MNXM148327; biggM:lipidAdsn)
- ATP (MNXM3; chebi:30616), C10H12N5O13P3, charge -4, SMILES NC1=NC=NC2=C1N=CN2[C@@H]1O[C@H](COP(=O)([O-])OP(=O)([O-])OP(=O)([O-])[O-])[C@@H](O)[C@H]1O

The same reaction in each source database:
- BiGG TDSKN (Tetraacyldisaccharide 4'kinase (glucosediaminyl)): ADP C10H12N5O10P2 + H+ + 2,3,2'3'-Tetrakis(beta-hydroxymyristoyl)-D-glucosaminyl-1,6-beta-D-glucosediaminyl 1,4'-bisphosphate = ATP C10H12N5O13P3 + Lipid A Disaccharide (glucosediaminyl)
